MAP4K1
Organism: Homo sapiens
Identifier: Q92918
Protein name: Mitogen-activated protein kinase kinase kinase kinase 1

Regulation collected from pathway and interaction resources:
1. MAP4K1 (Mitogen-activated protein kinase kinase kinase kinase 1) activates MAP4K1 [HINT, HPRD, HPRD-phos, NetPath, SIGNOR, iPTMnet; PMID 19706536, 24362026, 30503777, 31018963, 33439152, 33738073, 33859804, 35059127, 35188729, 36940470, 37531921, 17192257, 10233887, 10224067, 11279207, 14563325, 16341093, 15743830]
2. CRK (Adapter molecule crk) activates MAP4K1 [Cui2007, DOMINO, HINT, HPRD, Lit-BM-17, NetPath, SIGNOR, SPIKE, Wang; PMID 17474147, 9788432, 9891069, 11432831, 11279207, 16713569]
3. GRB2 (Growth factor receptor-bound protein 2) activates MAP4K1 [DOMINO, HINT, HPRD, IntAct, Lit-BM-17, NetPath, SIGNOR, SPIKE, Wang; PMID 17474147, 32707033, 9346925, 9788432, 9891069, 11279207]
4. BRAF (Serine/threonine-protein kinase B-raf) activates MAP4K1 [CA1, Cui2007, Wang; PMID 1748651, 3043188, 7731720, 8073291, 8385802]
5. CRKL (Crk-like protein) activates MAP4K1 [HINT, HPRD, NetPath, SIGNOR, SPIKE, Wang; PMID 9788432, 9891069, 11279207, 17145710]
6. ABL1 (Tyrosine-protein kinase ABL1) activates MAP4K1 [DOMINO, HINT, HPRD, HPRD-phos, Lit-BM-17, PhosphoPoint, PhosphoSite, SIGNOR, SPIKE, iPTMnet; PMID 17474147, 9346925, 11278340]
7. LYN (Tyrosine-protein kinase Lyn) activates MAP4K1 [HPRD, NetworKIN, PhosphoPoint, PhosphoSite, SIGNOR, iPTMnet, phosphoELM; PMID 11514608, 11487585, 17570479]
8. SYK (Tyrosine-protein kinase SYK) activates MAP4K1 [HPRD, Kinexus, Li2012, PhosphoNetworks, PhosphoPoint, PhosphoSite, SIGNOR, Wang, iPTMnet, phosphoELM; PMID 11514608, 11487585, 17192257]
9. DBNL (Drebrin-like protein) activates MAP4K1 [HPRD, NetPath, SPIKE, Wang; PMID 10567356, 14729663]
10. MAPK8IP1 (C-Jun-amino-terminal kinase-interacting protein 1) activates MAP4K1 [SignaLink3, Wang; PMID 23331499, 9868371]
11. PRKD1 (Serine/threonine-protein kinase D1) acts on MAP4K1 [PhosphoSite, iPTMnet, phosphoELM; PMID 15743830, 24362026]
12. LAMTOR3 (Ragulator complex protein LAMTOR3) activates MAP4K1 [CA1, Cui2007, Wang; PMID 9733512]
13. PDK1 ([Pyruvate dehydrogenase (acetyl-transferring)] kinase isozyme 1, mitochondrial) acts on MAP4K1 [Kinexus; PMID 15743830]
14. PPP4C (Serine/threonine-protein phosphatase 4 catalytic subunit) activates MAP4K1 [DEPOD, Wang; PMID 15364934]
15. RAF1 (RAF proto-oncogene serine/threonine-protein kinase) activates MAP4K1 [CA1, Cui2007, Wang; PMID 7624324]
16. SRC (Proto-oncogene tyrosine-protein kinase Src) acts on MAP4K1 [DOMINO, Li2012, SPIKE; PMID 17474147]
17. ZAP70 (Tyrosine-protein kinase ZAP-70) activates MAP4K1 [Sparser, Wang; PMID 32896273]
18. Signalling regulators without a cited paper, each activates MAP4K1: CBL, CD247, CD3D, CD3E, CD3G, CD4, EPO, HLA-DRA, HLA-DRB1, LCK [Wang]; GAB1 [Cui2007, Wang]
19. MYC (Myc proto-oncogene protein) induces transcription of MAP4K1 [ExTRI, NTNU.Curated; PMID 22801218]
20. Phosphorylation at Thr165 by MAP4K1 [PhosphoSite, RLIMS-P, SIGNOR, phosphoELM; PMID 15743830]
21. Phosphorylation at Ser171 by PDK1 [KEA; PMID 15743830]; PRKD1 [PhosphoSite, phosphoELM]
22. Phosphorylation at Tyr232 by ABL1 [HPRD, KEA, SIGNOR; PMID 11278340]
23. Phosphorylation at Ser376 by MAP4K1 [HPRD, KEA, PhosphoSite, phosphoELM; PMID 17192257]
24. Phosphorylation at Ser377 by MAP4K1 [HPRD, KEA, PhosphoSite; PMID 17192257]
25. Phosphorylation at Tyr381 by SYK [HPRD, KEA, Li2012, PhosphoNetworks, PhosphoSite, SIGNOR, phosphoELM; PMID 11487585, 11514608, 17192257]; LYN [HPRD, KEA, PhosphoSite, SIGNOR, phosphoELM; PMID 11487585, 11514608, 17570479]; MAP4K1 [HPRD, KEA, PhosphoSite, phosphoELM; PMID 17192257]
26. Phosphorylation at Ser407 by MAP4K1 [HPRD, KEA, PhosphoSite, phosphoELM; PMID 17192257]
27. Phosphorylation at Ser421 by MAP4K1 [HPRD, KEA, PhosphoSite, phosphoELM; PMID 17192257]
28. Phosphorylation at Ser586 by MAP4K1 [HPRD, KEA, PhosphoSite, phosphoELM; PMID 17192257]
29. Binding partners, no direction known: CNKSR1 [CA1, Cui2007, Wang; PMID 10891492]; FYN [DOMINO, SPIKE; PMID 17474147]; HSP90AB1 [HINT, IntAct; PMID 32707033, 22939624]; IKBKB [NetPath, SPIKE; PMID 16341093]; MAPK8IP2 [KEGG, Wang]; PIK3R1 [DOMINO, SPIKE; PMID 17474147]; PLCG1 [DOMINO, InnateDB, IntAct, Lit-BM-17, SPIKE; PMID 17474147]

Intercellular roles and location: intracellular, receptor
SIGNOR pathways: EBV infection; SAPK/JNK Signaling
NetPath pathways: B cell receptor (BCR); Epidermal growth factor receptor (EGFR); T Cell Receptor (TCR); Transforming growth factor beta (TGF-beta) receptor
SignaLink pathways: Receptor tyrosine kinase